Glycosylphosphatidyl inositol anchor pathway
Homo sapiens pathway, WikiPathways WP5505
Classified as: glycosylphosphatidylinositol anchor biosynthetic pathway; classic metabolic pathway

Pathways describing the synthesis of the complex Glycosylphosphatidylinositol metabolite, involving a series of steps catalyzed by the PIG proteins and protein complexes they form embedded in the endoplasmic reticulum membrane.

How the pathway is wired (the order is not curated; it follows the arrows of the diagram):
1. Metabolite => Metabolite (catalysed by (DPM2, PIGA, PIGH, PIGC, PIGQ, PIGP, PIGY))
2. Metabolite => Metabolite (catalysed by PIGL)
3. Metabolite is linked to Metabolite (catalysed by flippase)
4. Metabolite => Metabolite (catalysed by PIGW)
5. Metabolite => Metabolite (catalysed by (PIGM, PIGX))
6. Metabolite => Metabolite (catalysed by PIGV)
7. Metabolite => Metabolite (catalysed by PIGN)
8. Metabolite => Metabolite (catalysed by PIGB)
9. Metabolite => Metabolite (catalysed by (PIGF, PIGO))
10. Metabolite => Metabolite (catalysed by (PIGF, PIGG))
11. Metabolite => Metabolite (catalysed by (GPAA1, PIGK, PIGT, PIGS, PIGU))
12. Metabolite -> Metabolite (stimulated by (MPPE1, PGAP1, PGAP2, PGAP3))

Members (26): PIGV, MPPE1, PIGN, PIGB, PIGF, PIGO, PIGG, GPAA1, PIGK, PIGT, PIGS, PIGU, PGAP1, PGAP2, PGAP3, PIGM, PIGX, PIGW, DPM2, PIGA, PIGH, PIGC, PIGQ, PIGL, PIGP, PIGY

Compounds: Metabolite

Diagram labels: Cytoplasm; ER Lumen; Endoplasmic Reticulum Membrane; Golgi then Cell Surface
Notes on components:
- MPPE1: old name: PGAP5
References:
- Komath SS et al. (2022) Glycosylphosphatidylinositol Anchors. . PMID 35536964
- Freeze HH (2013) Understanding human glycosylation disorders: biochemistry leads the charge. J Biol Chem. PMID 23329837
- Lam C et al. (2015) Expanding the clinical and molecular characteristics of PIGT-CDG, a disorder of glycosylphosphatidylinositol anchors. Mol Genet Metab. PMID 25943031